MNXR157947: Lumped glycosyltransferase reactions group O:53: rhamnosyltransferase, galactosyltransferase, acetyl-galactosyltransferase

Reaction: Periplasmic O antigen group O:53 polysaccharide with a short chain length (15 repeat units) + 2 UDP + dTDP = UDP-N-acetyl-alpha-D-galactosamine + UDP-alpha-D-galactose + dTDP-beta-L-rhamnose + Undecaprenyl diphospho N-acetyl-glucosamine
Not balanced or not checked.
Compounds:
- Periplasmic O antigen group O:53 polysaccharide with a short chain length (15 repeat units) (MNXM1094380; biggM:udcdpglcnac_a1_3_rmn_b1_4_galnac_a1_4_galf)
- UDP (MNXM1102128; chebi:58223), C9H11N2O12P2, charge -3, SMILES O=C1C=CN([C@@H]2O[C@H](COP(=O)([O-])OP(=O)([O-])[O-])[C@@H](O)[C@H]2O)C(=O)N1
- dTDP (MNXM152; chebi:58369), C10H13N2O11P2, charge -3, SMILES CC1=CN([C@H]2C[C@H](O)[C@@H](COP(=O)([O-])OP(=O)([O-])[O-])O2)C(=O)NC1=O
- UDP-N-acetyl-alpha-D-galactosamine (MNXM1100890; chebi:67138), C17H25N3O17P2, charge -2, SMILES CC(=O)N[C@H]1[C@@H](OP(=O)([O-])OP(=O)([O-])OC[C@H]2O[C@@H](N3C=CC(=O)NC3=O)[C@H](O)[C@@H]2O)O[C@H](CO)[C@H](O)[C@@H]1O
- UDP-alpha-D-galactose (MNXM1104754; chebi:66914), C15H22N2O17P2, charge -2, SMILES O=C1C=CN([C@@H]2O[C@H](COP(=O)([O-])OP(=O)([O-])O[C@H]3O[C@H](CO)[C@H](O)[C@H](O)[C@H]3O)[C@@H](O)[C@H]2O)C(=O)N1
- dTDP-beta-L-rhamnose (MNXM1106112; chebi:57510), C16H24N2O15P2, charge -2, SMILES CC1=CN([C@H]2C[C@H](O)[C@@H](COP(=O)([O-])OP(=O)([O-])O[C@H]3O[C@@H](C)[C@H](O)[C@@H](O)[C@H]3O)O2)C(=O)NC1=O
- Undecaprenyl diphospho N-acetyl-glucosamine (MNXM1363753; biggM:unaga), C63H103NO12P2, charge -2, SMILES CC(=O)NC1C(OP(=O)([O-])OP(=O)([O-])OCC=C(C)CCC=C(C)CCC=C(C)CCC=C(C)CCC=C(C)CCC=C(C)CCC=C(C)CCC=C(C)CCC=C(C)CCC=C(C)CCC=C(C)C)OC(CO)C(O)C1O

The same reaction in each source database:
- BiGG GTLOA53 (Lumped glycosyltransferase reactions group O:53: rhamnosyltransferase, galactosyltransferase, acetyl-galactosyltransferase): DTDP C10H13N2O11P2 + 2 UDP C9H11N2O12P2 + Periplasmic O antigen group O:53 polysaccharide with a short chain length (15 repeat units) = DTDP-L-rhamnose + UDPgalactose + Undecaprenyl diphospho N-acetyl-glucosamine + UDP-N-acetyl-D-galactosamine
